unm_tf206 (ZFIN:ZDB-GENE-070117-228)
Organism: Danio rerio
Type: Gene Ontology causal activity model

Annotated activities:
- ZDB-GENE-070117-228 acts causally upstream of or within pronephros development [mutant phenotype: PMID 9007249]